A pathway in Homo sapiens.

How the pathway is wired (the order is not curated; it follows the arrows of the diagram):
1. KE295: Induction, Upregulation of glucuronyltransferase activity is linked to [Glucuronidation]
2. KE295: Induction, Upregulation of glucuronyltransferase activity -> KE961: Increased, Clearance of thyroxine from serum
3. KE961: Increased, Clearance of thyroxine from serum is linked to [Thyroid hormones production and peripheral downstream signaling effects]
4. KE961: Increased, Clearance of thyroxine from serum -> KE281: Thyroxine (T4) in serum, Decreased
5. KE281: Thyroxine (T4) in serum, Decreased is linked to [Thyroxine (thyroid hormone) production]
6. KE281: Thyroxine (T4) in serum, Decreased -> KE1023: Increased, Thyroid-stimulating hormone (TSH)
7. KE1023: Increased, Thyroid-stimulating hormone (TSH) -> KE739: Increase, Hypertrophy and proliferation (follicular cell)
8. KE739: Increase, Hypertrophy and proliferation (follicular cell) -> KE740: Increase, Hyperplasia (follicular cells)
9. KE740: Increase, Hyperplasia (follicular cells) -> KE741: Increase, Adenomas/carcinomas (follicular cell)

This is the pathway: Enhanced hepatic thyroid hormone clearance leading to follicular cell adenomas and carcinomas
Organism: Homo sapiens. WikiPathways WP5676.
Classified as: liver disease pathway; thyroid follicular cell

Molecular Adverse Outcome Pathway for AOP 162, "Enhanced hepatic clearance of thyroid hormones leading to thyroid follicular cell adenomas and carcinomas in the rat and mouse". Key Event nodes and the relationships between them are from AOP-Wiki RDF 97191db (2026-08-01); the green pathway nodes are the molecular pathways mapped to each Key Event and approved in the molAOP Builder (snapshot 2026-08-13). The source AOP was developed in a non-human species; the mapped molecular pathways are human.

Linked pathways: Thyroxine (thyroid hormone) production; Glucuronidation; Thyroid hormones production and peripheral downstream signaling effects
Notes on components:
- [Thyroxine (thyroid hormone) production]: molAOP Builder mapping: high confidence, causative connection; assessment relationship=None, basis=None, specificity=None, coverage=None; approved 2026-03-03T08:48:33.834124
- [Glucuronidation]: molAOP Builder mapping: high confidence, causative connection; assessment relationship=causative, basis=known, specificity=specific, coverage=complete; approved 2026-08-10T12:03:40.763986
- [Thyroid hormones production and peripheral downstream signaling effects]: molAOP Builder mapping: medium confidence, undefined connection; assessment relationship=unclear, basis=likely, specificity=includes, coverage=minor; approved 2026-08-10T11:30:12.944455
References:
- Martens M et al. (2022) Providing Adverse Outcome Pathways from the AOP-Wiki in a Semantic Web Format to Increase Usability and Accessibility of the Content Appl In Vitro Toxicol. PMID 35388368
- Martens M et al. (2018) Introducing WikiPathways as a Data-Source to Support Adverse Outcome Pathways for Regulatory Risk Assessment of Chemicals and Nanomaterials Front Genet. PMID 30622555